Compound: Quercetin
KEGG compound C00389
Also called: 3,3',4,5,7-Pentahydroxyflavone; 3,5,7,3',4'-Pentahydroxyflavone

Properties
Formula: C15H10O7
Exact mass: 302.0427
Mol weight: 302.23

Reactions
Quercetin + Oxygen <=> 2-Protocatechoylphloroglucinolcarboxylate + CO (R02156, EC 1.13.11.24)
S-Adenosyl-L-methionine + Quercetin <=> S-Adenosyl-L-homocysteine + 3-O-Methylquercetin (R02157, EC 2.1.1.76)
UDP-glucose + Quercetin <=> UDP + Isoquercitrin (R02158, EC 2.4.1.91)
3'-Phosphoadenylyl sulfate + Quercetin <=> Adenosine 3',5'-bisphosphate + Quercetin 3-sulfate (R02159, EC 2.8.2.25)
Taxifolin + 2-Oxoglutarate + Oxygen <=> Quercetin + Succinate + CO2 + H2O (R02160, EC 1.14.20.6)
Quercitrin + H2O <=> L-Rhamnose + Quercetin (R02436, EC 3.2.1.40)
Kaempferol + [Reduced NADPH---hemoprotein reductase] + Oxygen <=> Quercetin + [Oxidized NADPH---hemoprotein reductase] + H2O (R06538, EC 1.14.14.81, 1.14.14.82)
Quercetin + UDP-glucose <=> Quercimeritrin + UDP (R06810, EC 2.4.1.237)
Quercetin + UDP-L-rhamnose <=> Quercitrin + UDP (R09803, EC 2.4.1.-)
Quercetin + [Reduced NADPH---hemoprotein reductase] + Oxygen <=> Myricetin + [Oxidized NADPH---hemoprotein reductase] + H2O (R10258, EC 1.14.14.81, 1.14.13.88)
Isoquercitrin + H2O <=> Quercetin + beta-D-Glucose (R13065, EC 3.2.1.21)
Quercetin <=> Taxifolin (R13067)

Pathways
Flavonoid biosynthesis (map00941)
Flavone and flavonol biosynthesis (map00944)
Degradation of flavonoids (map00946)
Metabolic pathways (map01100)
Biosynthesis of secondary metabolites (map01110)
AMPK signaling pathway (map04152)

Classification
Lipids > PK  Polyketides > PK12 Flavonoids > PK1211 Flavones and Flavonols
Phytochemical compounds > Flavonoids > Flavonoids > Flavonols
Secondary metabolites in pathway maps [br08011.html] > Biosynthetic pathways and modules of secondary metabolites
Dietary phytochemicals [br08012.html] > Flavonoids

Cross-references
CAS: 117-39-5
PubChem: 3679
ChEBI: 16243
LIPIDMAPS: LMPK12110004
KNApSAcK: C00004631
PDB-CCD: QUE[PDBj]
J-GLOBAL: J2.907F
